Multiple Horizontal Gene Transfer Events and Domain Fusions Have Created Novel Regulatory and Metabolic Networks in the Oomycete Genome
Multiple Horizontal Gene Transfer Events and Domain Fusions Have Created Novel Regulatory and Metabolic Networks in the Oomycete Genome. Paul Francis Morris, et al. PLoS One. 2009;4(7):e6133. PMC2705460, F2

Gene model IDs for P. sojae are shown for each step on the pathway. The probable origin of each gene model based on PHYML analysis is listed as bacterial, metazoan, plant or unknown. The oomycete pathway closely mirrors the plant biosynthetic strategy, but has one fewer step and the majority of enzymes appear to be of bacterial origin.
